# Pyruvate decarboxylase isozyme 1 (PDC1, YLR044C, UniProt P06169)

Organism: Saccharomyces cerevisiae S288C
EC: 4.1.1.-, 4.1.1.43, 4.1.1.72, 4.1.1.74
Location: Cytoplasm. Nucleus
General function: Involved in magnesium ion binding
Specific function: Major of three pyruvate decarboxylases (PDC1, PDC5, PDC6) implicated in the nonoxidative conversion of pyruvate to acetaldehyde and carbon dioxide during alcoholic fermentation. Most of the produced acetaldehyde is subsequently reduced to ethanol, but some is required for cytosolic acetyl-CoA production for biosynthetic pathways. The enzyme is also one of five 2-oxo acid decarboxylases (PDC1, PDC5, PDC6, ARO10, and THI3) able to decarboxylate more complex 2-oxo acids (alpha-ketoacids) than pyruvate, which seem mainly involved in amino acid catabolism. Here the enzyme catalyzes the decarboxylation of amino acids, which, in a first step, have been transaminated to the corresponding 2-oxo acids. In a third step, the resulting aldehydes are reduced to alcohols, collectively referred to as fusel oils or alcohols. Its preferred substrates are the transaminated amino acids valine, isoleucine, phenylalanine, and tryptophan, whereas leucine is no substrate. In a side-reaction the carbanionic intermediate (or active aldehyde) generated by decarboxylation or by activation of an aldehyde can react with an aldehyde via condensation (or carboligation) yielding a 2-hydroxy ketone, collectively called acyloins

## Reactions
keto-phenylpyruvic acid + hydron => Carbon dioxide + Phenylacetaldehyde
(4-hydroxyphenyl)pyruvic acid + hydron => 4-Hydroxyphenylacetaldehyde + Carbon dioxide
3-(indol-3-yl)pyruvate + hydron => Indoleacetaldehyde + Carbon dioxide
Pyruvic acid + hydron => Carbon dioxide + Acetaldehyde
Alpha-Ketoisovaleric acid + hydron => Carbon dioxide + isobutyraldehyde
hydron + (S)-3-methyl-2-oxovaleric acid => 2-Methylbutanal + Carbon dioxide
Acetaldehyde => (R)-Acetoin
hydron + 3-(indol-3-yl)pyruvic acid <=> Indoleacetaldehyde + Carbon dioxide
hydron + keto-phenylpyruvic acid => Phenylacetaldehyde + Carbon dioxide

## Pathways
Ethanol fermentation (PW002448); Isoleucine degradation (PW002491); Phenylalanine metabolism (PW002437); Pyruvate metabolism (PW002447); Tryptophan metabolism (PW002442); Glycolysis / Gluconeogenesis (ec00010); Phenylalanine metabolism (ec00360); Pyruvate metabolism (ec00620); Tryptophan metabolism (ec00380); Tyrosine metabolism (ec00350)

## Metabolites
Acetaldehyde; Phenylacetaldehyde; (S)-3-methyl-2-oxovaleric acid; 3-(indol-3-yl)pyruvic acid; Pyruvic acid; Indoleacetaldehyde; Alpha-Ketoisovaleric acid; (R)-Acetoin; isobutyraldehyde; 2-Methylbutanal; keto-phenylpyruvic acid; hydron; Carbon dioxide; (4-hydroxyphenyl)pyruvic acid; 3-(indol-3-yl)pyruvate; 4-Hydroxyphenylacetaldehyde

## Gene Ontology
Function: cation binding; metal ion binding; vitamin binding; magnesium ion binding; thiamin pyrophosphate binding; catalytic activity; transferase activity; lyase activity; carbon-carbon lyase activity; carboxy-lyase activity; binding; ion binding

## References
PMID 3537965, PMID 2185016, PMID 9169871, PMID 7895733, PMID 7737086, PMID 4687392, PMID 7050079, PMID 8866484, PMID 9298649, PMID 9341119, PMID 9748245, PMID 10234824, PMID 10231381, PMID 10545125, PMID 10753893, PMID 11141278, PMID 12499363, PMID 12902239, PMID 9655924, PMID 9655908, PMID 14562095, PMID 14562106, PMID 17330950, PMID 17287358, PMID 18407956, PMID 8512926, PMID 8604141, PMID 10651824